MNXR194005: reaction in the MetaNetX namespace

Reaction: H(+) (MNXM1) [side 1] + ADP (MNXM40333) [side 1] + Co(+) (MNXM47358) [side 1] + phosphate (MNXM9) [side 1] = ATP (MNXM3) [side 1] + Co(+) (MNXM47358) [side 2] + H2O (WATER) [side 1]
Mass and charge balanced. Transport between compartments.
Compounds:
- H(+) (MNXM1; mnx:PROTON), H, charge 1, SMILES [H+]
- ADP (MNXM40333; chebi:456216), C10H12N5O10P2, charge -3, SMILES NC1=NC=NC2=C1N=CN2[C@@H]1O[C@H](COP(=O)([O-])OP(=O)([O-])[O-])[C@@H](O)[C@H]1O
- Co(+) (MNXM47358; chebi:85033), Co, charge 1, SMILES [Co+]
- phosphate (MNXM9; chebi:43474), HO4P, charge -2, SMILES [H]OP(=O)([O-])[O-]
- ATP (MNXM3; chebi:30616), C10H12N5O13P3, charge -4, SMILES NC1=NC=NC2=C1N=CN2[C@@H]1O[C@H](COP(=O)([O-])OP(=O)([O-])OP(=O)([O-])[O-])[C@@H](O)[C@H]1O
- H2O (WATER; mnx:WATER), H2O, charge 0, SMILES [H]O[H]
EC numbers: 7.2.2

The same reaction in each source database:
- MetaCyc TRANS-RXN-417: Co+ [outside] + ATP [inside] + H2O [inside] => Co+ [inside] + ADP [inside] + phosphate [inside] + H+ [inside]
